Reaction catalysed:
- (S)-muconolactone = (4,5-dihydro-5-oxofuran-2-yl)-acetate
Rhea reactions: (S)-muconolactone = (4,5-dihydro-5-oxofuran-2-yl)-acetate (RHEA:12348)
Pathways recorded on its proteins:
- Aromatic compound metabolism; beta-ketoadipate pathway; 5-oxo-4,5-dihydro-2-furylacetate from catechol (7)

Swiss-Prot proteins (7 in 6 organisms):
- Acinetobacter baylyi (strain ATCC 33305 / BD413 / ADP1): catC (Q43932)
- Acinetobacter lwoffii: catC1 (O33947), catC2 (O33951)
- Cupriavidus pinatubonensis (strain JMP 134 / LMG 1197) (Cupriavidus necator (strain JMP 134)): catC (P80573)
- Pseudomonas aeruginosa (strain ATCC 15692 / DSM 22644 / CIP 104116 / JCM 14847 / LMG 12228 / 1C / PRS 101 / PAO1): catC (Q9I0X4)
- Pseudomonas putida (Arthrobacter siderocapsulatus): catC (P00948)
- Rhodococcus opacus (Nocardia opaca): catC (P95609)

This is EC 5.3.3.4, muconolactone Delta-isomerase.
Other names: muconolactone isomerase
Class: Isomerases (EC 5.-.-.-) > Intramolecular oxidoreductases (EC 5.3.-.-) > Transposing C=C bonds (EC 5.3.3.-)
Comments:
- Formerly EC 3.1.1.16.
